Pathway figure: The major mechanisms involved in the response of the Vitis flower to a cold night
Paper: On a Cold Night: Transcriptomics of Grapevine Flower Unveils Signal Transduction and Impacted Metabolism. Mélodie Sawicki, et al. Int J Mol Sci. 2019 Mar;20(5):1130. PMC6429367, F10

Caption: Schematic representation of the major mechanisms involved in the response of the Vitis flower to a cold night. Signal transduction pathway, stress-inducible genes, and major impacted pathways following the exposure of grapevine flowers to a cold night.
